MNXR157817: Metabolism (Formation/Degradation) of GluGlu

Reaction: 2 L-glutamate = Glutamyl-Glutamate + H2O
Mass and charge balanced.

The same reaction in each source database:
- BiGG GLUGLUr (Metabolism (Formation/Degradation) of GluGlu): 2 L-Glutamate = H2O H2O + Glutamyl-Glutamate
- VMH GLUGLUr: Water + Glutamyl-Glutamate => 2 L-glutamate
